A KEGG ortholog group

Name of this ortholog: membrane fusion protein, multidrug efflux system
KEGG ortholog K15549
Symbol: mdtN

## Genes in model organisms
* Escherichia coli K-12 MG1655: mdtN
